# TetR/AcrR family transcriptional regulator, mexXY operon repressor
KEGG ortholog K18129
Symbol: mexZ

Pathways:
- beta-Lactam resistance (map01501)

Modules:
- Multidrug resistance, efflux pump MexXY-OprM (M00643)

Functional classification:
- KEGG Orthology (KO) > Brite Hierarchies > Protein families: genetic information processing > Transcription factors
- KEGG Orthology (KO) > Brite Hierarchies > Protein families: signaling and cellular processes > Antimicrobial resistance genes
- Transcription factors > Prokaryotic type > Helix-turn-helix > TetR/AcrR family
- Antimicrobial resistance genes > Gene sets > Multipdrug resistance modules > Multidrug resistance, efflux pump MexXY-OprM

Genes in model organisms:
- Pseudomonas aeruginosa PAO1: PA2020

Cross-references:
- COG: COG1309

References:
- Muller C et al. A two-component regulatory system interconnects resistance to polymyxins, aminoglycosides, fluoroquinolones, and beta-lactams in Pseudomonas aeruginosa. Antimicrob Agents Chemother 55:1211-21 (2011) doi:10.1128/AAC.01252-10
- Vettoretti L et al. Efflux unbalance in Pseudomonas aeruginosa isolates from cystic fibrosis patients. Antimicrob Agents Chemother 53:1987-97 (2009) doi:10.1128/AAC.01024-08
- Westbrock-Wadman S et al. Characterization of a Pseudomonas aeruginosa efflux pump contributing to aminoglycoside impermeability. Antimicrob Agents Chemother 43:2975-83 (1999) doi:10.1128/AAC.43.12.2975
